MNXR177568: RXN-9747.c

Reaction: 4-nitroso-2,6-dinitrotoluene (MNXM10228) = 4-hydroxylamino-2,6-dinitrotoluene (MNXM1803)
Not balanced or not checked.
Compounds:
- 4-nitroso-2,6-dinitrotoluene (MNXM10228; metacycM:CPD-10453), C7H5N3O5, charge 0, SMILES CC1=C([N+](=O)[O-])C=C(N=O)C=C1[N+](=O)[O-]
- 4-hydroxylamino-2,6-dinitrotoluene (MNXM1803; chebi:20408), C7H7N3O5, charge 0, SMILES CC1=C([N+](=O)[O-])C=C(NO)C=C1[N+](=O)[O-]

The same reaction in each source database:
- ModelSEED rxn25806 (RXN-9747.c): 2 H+ + 4-NO-2,6-dinitrotoluene = 4-Hydroxylamino-2,6-dinitrotoluene
